Organism: Rattus norvegicus

Ligands in cell-cell communication lists:
1. Gal (Galanin peptides): listed by ConnectomeDB2025; PMID 11481429, 11600206, 24517231, 7524088, 8617199, 9168941, 9722565, 9808667
2. Galp (Galanin-like peptide): listed by ConnectomeDB2025; inferred from the human pair; PMID 15944009

Receptor: Galr1
Protein name: Galanin receptor type 1